Loganate (cpd01069) in ModelSEED biochemistry

formula C16H23O10, charge -1, mass 375.0; SMILES C[C@@H]1[C@H]2[C@H](O[C@@H]3O[C@H](CO)[C@@H](O)[C@H](O)[C@H]3O)OC=C(C(=O)[O-])[C@H]2C[C@@H]1O; InChIKey JNNGEAWILNVFFD-CDJYTOATSA-M

Synonyms: (1S,4aS,6S,7R,7aS)-1-(beta-D-glucopyranosyloxy)-6-hydroxy-7-methyl-1,4a,5,6,7,7a-hexahydrocyclopenta[c]pyran-4-carboxylate; Loganic acid; loganic acid

KEGG C01512; MetaCyc LOGANATE; ChEBI 18052

Formed in:
- NADPH + O2 + H+ + 7-Deoxyloganate => H2O + NADP + Loganate (rxn04065, EC 1.14.13.74)
- O2 + 7-Deoxyloganate + Reduced flavin <=> H2O + H+ + Loganate + Flavin (rxn43337, EC 1.14.14.cm)
- O2 + 7-Deoxyloganate + reduced [NADPH--hemoprotein reductase] <=> H2O + H+ + Loganate + oxidized [NADPH--hemoprotein reductase] (rxn54316)
Consumed in:
- S-Adenosyl-L-methionine + Loganate <=> S-Adenosyl-homocysteine + Loganin (rxn02535, EC 2.1.1.50)
- NADPH + O2 + H+ + Loganate => 2 H2O + NADP + Secologanate (rxn04066, EC 1.3.3.9)
- Loganate => H2O + 10-Deoxygeniposidic acid (rxn04127)
- O2 + Loganate + Reduced flavin <=> 2 H2O + Flavin (rxn42142, EC 1.14.19.62)